Organism: Homo sapiens

Regulation collected from pathway and interaction resources:
CXCL16 (C-X-C motif chemokine 16) activates [this gene product] [CellCall, CellChatDB, CellPhoneDB, CellTalkDB, EMBRACE, Fantom5, Guide2Pharma, HINT, HPMR, HPRD, ICELLNET, KEGG, Kirouac2010, Ramilowski2015, SPIKE, STRING, Wang, connectomeDB2020, iTALK, scConnect; PMID 11017100, 11290797, 14625285, 22633458]
Signalling regulators without a cited paper, each activates [this gene product]: CCL1, CCL11, CCL13, CCL14, CCL15, CCL16, CCL17, CCL18, CCL19, CCL2, CCL20, CCL21, CCL22, CCL23, CCL24, CCL25, CCL27, CCL28, CCL3, CCL3L1, CCL4, CCL4L1, CCL5, CCL7, CCL8, CX3CL1, CXCL1, CXCL10, CXCL11, CXCL12, CXCL13, CXCL14, CXCL2, CXCL3, CXCL5, CXCL6, CXCL8, CXCL9, GRK1, GRK2, GRK3, GRK4, GRK5, GRK6, PF4, PF4V1, PPBP, XCL1, XCL2 [Wang]; CCL26, GRK7 [KEGG, Wang]
AR (Androgen receptor) regulates transcription of [this gene product] [HTRIdb; PMID 20610535]
STAT3 (Signal transducer and activator of transcription 3) induces transcription of [this gene product] [ExTRI, NTNU.Curated; PMID 23142594]
hsa-miR-361-5p targets the mRNA of [this gene product] [miRTarBase; PMID 26872014]
Binding partners, no direction known: ARRB1 [KEGG, Wang]

Intercellular roles and location: cell surface, extracellular, intracellular, plasma membrane, plasma membrane transmembrane, receptor, transmembrane

Target: CXCR6
Identifier: O00574
Protein name: C-X-C chemokine receptor type 6